TACR3 (Homo sapiens): relations recorded in Comparative Toxicogenomics Database
This database curates links between chemicals and genes. Its gene-to-gene pairs are inferred by rule, often only because both genes are linked to the same chemical, so the cited papers may not show a direct effect.

TACR3 is affected by CGP 52608 [PMID 28238834]; aflatoxin B1 [PMID 27153756]; arsenite(3-) [PMID 23974009]; benzo[a]pyrene [PMID 27901495]; daidzein [PMID 16963248]; genistein [PMID 16963248]; glycitein [PMID 16963248]; paracetamol [PMID 26690555]; propanal [PMID 26079696]; sodium arsenite [PMID 28589171].
TACR3 is in a complex with RORA.